Curated chemical-gene interactions, Comparative Toxicogenomics Database
Organism: Xenopus laevis

The compound deficiency results in increased expression of mRNA:
- SCNN1A (PMID 15292045)

Interactions in context:
- 5-nitro-2-(3-phenylpropylamino)benzoic acid inhibits the reaction [the compound deficiency results in increased expression of SCNN1A mRNA] (PMID 15292045)
- Apigenin inhibits the reaction [the compound deficiency results in increased expression of SCNN1A mRNA] (PMID 15292045)
- Quercetin inhibits the reaction [the compound deficiency results in increased expression of SCNN1A mRNA] (PMID 15292045)

Compound: Sodium Chloride (MeSH D012965)
